# PLEKHN1
Organism: Homo sapiens
Identifier: Q494U1
Protein name: Pleckstrin homology domain-containing family N member 1

Regulation collected from pathway and interaction resources:
1. Binding partners, no direction known: ATXN1 [HuRI, IntAct; PMID 32296183, 32814053]; CALCOCO2 [HINT, HuRI; PMID 33961781]; PXN [HINT, HuRI; PMID 33961781]; REL [HuRI, IntAct; PMID 25416956, 31515488]; TAX1BP1 [HuRI, IntAct; PMID 25416956, 31515488]; TRAF1 [HuRI, IntAct; PMID 25416956, 31515488]

Intercellular roles and location: intracellular, plasma membrane
NetPath pathways: Epidermal growth factor receptor (EGFR)